PHM7 (SGD:S000005444)
GO-CAM causal activity model. Organism: Saccharomyces cerevisiae S288C.

Annotated activities:
- PHM7 acts in phosphate ion transport [mutant phenotype: PMID 36592238]
- PHM7 has no recorded molecular function [no data found: GO_REF:0000015]
Other statements:
- PHM7 (located in endoplasmic reticulum) [high throughput direct assay: PMID 26928762]
- PHM7 (located in fungal-type vacuole) [high throughput direct assay: PMID 14562095]